Relations of Homo sapiens APTR in Comparative Toxicogenomics Database, through Pathway Commons

APTR is affected by acrylamide [PMID 32763439]; aristolochic acid A [PMID 33212167]; benzo[a]pyrene [PMID 32234424]; bisphenol A [PMID 31601247]; cyclosporin A [PMID 27989131]; leflunomide [PMID 28988120]; sodium arsenite [PMID 34032870]; sunitinib [PMID 31533062]; valproic acid [PMID 29154799].